Pathway figure: PI3K–AKT–mTOR pathway and drug targets
Paper: PI3K inhibitors as new cancer therapeutics: implications for clinical trial design. Cristian Massacesi, et al. Onco Targets Ther. 2016;9:203-210. PMC4708174, F1
Automatic matches of the figure's words to Homo sapiens gene names (unchecked): TGFA, GRB2, IRS1, TSC2, TSC1, PTEN, PDK1, RPS6
Automatic matches of the figure's words to Mus musculus gene names (unchecked): Tgfa, Grb2, Irs1, ras, Tsc2, Tsc1, Pten, Pdk1, Rps6

Caption: The PI3K–AKT–mTOR pathway and drug targets.
